Litronesib (USAN/INN)
KEGG drug D09636

[Properties]
* Formula: C23H37N5O4S2
* Exact mass: 511.2287
* Mol weight: 511.71

[Efficacy]
* Antineoplastic, Kinesin inhibitor

[Targets]
* KIF11

[Classification]
* Target-based classification of drugs > Not elsewhere classified > Cellular process > Cytoskeleton > KIF11

[Cross-references]
* CAS: 910634-41-2
* PubChem: 124490376
* LigandBox: D09636
